VAL transport in Acinetobacter baumannii AYE
Subsystem of Curated model of A. baumannii AYE (BioModels MODEL2406250007), a genome-scale metabolic model of Acinetobacter baumannii AYE. It holds 2 reactions and 1 gene.

1. L-valine transport via ABC system
   ATP [cytosol] + H2O [cytosol] + L-Valine [extracellular space] -> ADP [cytosol] + H+ [cytosol] + Phosphate [cytosol] + L-Valine [cytosol]

2. L valine reversible transport via proton symport
   H+ [extracellular space] + L-Valine [extracellular space] -> H+ [cytosol] + L-Valine [cytosol]
   Genes: ABAYE_RS08425